L-cysteine biosynthesis in Staphylococcus xylosus

Class: Amino-acid biosynthesis

Sub-pathway: L-cysteine from L-serine
Step 1 of 2: Serine acetyltransferase, gene cysE, UniProt P77985, EC 2.3.1.30
  L-serine + acetyl-CoA = O-acetyl-L-serine + CoA [RHEA:24560]
  Location: Cytoplasm
